Organism: Mus musculus
Source: PhosphoSitePlus regulatory sites

Modified sites with a known effect (3):
- K42 acetylation: RLETPSAkKLTDVGI | function: enzymatic activity, inhibited | note: regulation of fatty-acid oxidation | PMID 20203611
- K318 acetylation: RNYVKQRkAFGKTVA | domain Acyl-CoA_dh_1 | function: protein conformation; enzymatic activity, induced | PMID 24121500
- K322 acetylation: KQRKAFGkTVAHIQT | domain Acyl-CoA_dh_1 | function: protein conformation; enzymatic activity, induced | PMID 24121500

Protein: Acadl (acyl-Coenzyme A dehydrogenase, long-chain)
Protein type: EC 1.3.8.8; Lipid Metabolism - fatty acid; Mitochondrial; Oxidoreductase
UniProt: P51174
